Curated chemical-gene interactions, Comparative Toxicogenomics Database
Organism: Canis lupus familiaris

Effects on cell and tissue processes:
- the compound results in decreased positive regulation of urine volume, in Kidney (PMID 1575944)

Compound: Iloprost (MeSH D016285)
